Dieldrin
Hypothenemus hampei, Comparative Toxicogenomics Database, MeSH D004026

Interactions in context:
- RDL gene mutant form results in decreased susceptibility to Dieldrin (PMID 8617613)
